Enlarging Knowledge on Lager Beer Volatile Metabolites Using Multidimensional Gas Chromatography
Enlarging Knowledge on Lager Beer Volatile Metabolites Using Multidimensional Gas Chromatography. Cátia Martins, et al. Foods. 2020 Sep;9(9):1276. PMC7554861, F1

Schematic representation proposed to explain sources of the target analytes under study (acids, alcohols, esters, monoterpenic compounds, norisoprenoids, sesquiterpenic compounds, sulfur compounds, and volatile phenols), taking into account that they can be formed from raw materials and/or produced and biotransformed along brewing, also the main associated metabolic pathways were highlighted (magnifying glass) [,,,,,,,]. MEP pathway: methylerythritol 4-phosphate pathway; MVA pathway: mevalonate pathway.
